mevaldate (cpd40006) in ModelSEED biochemistry

formula C6H9O4, charge -1; SMILES CC(O)(CC=O)CC(=O)[O-]; InChIKey CWCYSIIDJAVQSK-UHFFFAOYSA-M

Synonyms: 3-hydroxy-3-methyl-5-oxopentanoate; mevaldate anion; mevaldate(1-)

ChEBI 58219

Formed in:
- NAD + Mevalonic acid <=> NADH + H+ + mevaldate (rxn48818)
- NADP + Mevalonic acid <=> NADPH + H+ + mevaldate (rxn49334)